MetaCyc pathway: homotaurine degradation

4 reactions in ModelSEED biochemistry, ordered through shared intermediates.

1. rxn21136 | homotaurine:2-oxoglutarate aminotransferase | 2-Oxoglutarate + 3-Aminopropanesulfonate <=> L-Glutamate + 3-sulfopropaldehyde | EC 2.6.1.-; dG'0 -0.1 +/- 0.5 kcal/mol (eQuilibrator)
2. rxn21137 | 3-sulfopropanal dehydrogenase | H2O + 3-sulfopropaldehyde + NAD-P-OR-NOP <=> 2 H+ + 3-sulfopropanoate + NADH-P-OR-NOP
3. rxn37031 | 3-sulfopropanal dehydrogenase | H2O + NADP + 3-sulfopropaldehyde => NADPH + 2 H+ + 3-sulfopropanoate | dG'0 -9.0 +/- 0.4 kcal/mol (eQuilibrator)
4. rxn37032 | 3-sulfopropanal dehydrogenase | H2O + NAD + 3-sulfopropaldehyde => NADH + 2 H+ + 3-sulfopropanoate | dG'0 -8.9 +/- 0.4 kcal/mol (eQuilibrator)

Classes: Sulfur Compound Metabolism; Inorganic Nutrient Metabolism; Degradation/Utilization/Assimilation